RRP6 (SGD:S000005527)
GO-CAM causal activity model. Organism: Saccharomyces cerevisiae S288C.

Annotated activities:
- RRP6 has 3'-5'-RNA exonuclease activity [direct assay: PMID 10611239]
- RRP6 acts in nuclear polyadenylation-dependent snRNA catabolic process [mutant phenotype: PMID 16431988]
- RRP6 acts in U4 snRNA 3'-end processing [genetic interaction: PMID 10508172]
- RRP6 acts in nuclear polyadenylation-dependent mRNA catabolic process [mutant phenotype: PMID 19369424]
- RRP6 acts in nuclear polyadenylation-dependent rRNA catabolic process [mutant phenotype: PMID 16431988]
- RRP6 acts in nuclear mRNA surveillance [genetic interaction: PMID 12417728]
- RRP6 acts in histone mRNA catabolic process [mutant phenotype: PMID 17179095]
- RRP6 acts in nuclear mRNA surveillance (input PMA1) [mutant phenotype: PMID 27124216]
- RRP6 acts in nuclear polyadenylation-dependent antisense transcript catabolic process [mutant phenotype: PMID 18022365]
- RRP6 acts in poly(A)-dependent snoRNA 3'-end processing [mutant phenotype: PMID 16373491]
- RRP6 acts in nuclear polyadenylation-dependent CUT catabolic process [mutant phenotype: PMID 18007593]
- RRP6 acts in U1 snRNA 3'-end processing [genetic interaction: PMID 10508172]
- RRP6 acts in nuclear polyadenylation-dependent snoRNA catabolic process [mutant phenotype: PMID 16373491]
- RRP6 acts in TRAMP-dependent tRNA surveillance pathway [genetic interaction: PMID 18456844]
- RRP6 acts in post-transcriptional tethering of RNA polymerase II gene DNA at nuclear periphery [mutant phenotype: PMID 18614049]
- RRP6 acts in U5 snRNA 3'-end processing [mutant phenotype: PMID 10508172]
- RRP6 acts in exonucleolytic trimming to generate mature 3'-end of 5.8S rRNA from tricistronic rRNA transcript (SSU-rRNA, 5.8S rRNA, LSU-rRNA) [mutant phenotype: PMID 10465791]
- RRP6 has rRNA primary transcript binding [direct assay: PMID 31662437]
- RRP6 has zinc ion binding [automatically integrated combinatorial: PMID 30358795]
Other statements:
- RRP6 (located in nucleolus) [direct assay: PMID 16541108]
- RRP6 (located in nucleus) [direct assay: PMID 23580640]
- RRP6 (part of nuclear exosome (RNase complex)) [direct assay: PMID 10465791]
- exonucleolytic trimming to generate mature 3'-end of 5.8S rRNA from tricistronic rRNA transcript (SSU-rRNA, 5.8S rRNA, LSU-rRNA)
- nuclear exosome (RNase complex)
- poly(A)-dependent snoRNA 3'-end processing